EC 7.1.1.8: quinol-cytochrome-c reductase (BRENDA) (part 1 of 11)
MetaCyc pathways: Fe(II) oxidation; aerobic respiration I (cytochrome c); aerobic respiration II (cytochrome c) (yeast); formate to nitrite electron transfer; nitrate reduction X (dissimilatory, periplasmic)

Protein:
- Bos taurus, Neurospora crassa, Trichormus variabilis, Paracoccus denitrificans, Saccharomyces cerevisiae, Cyberlindnera jadinii, Saccharomyces pastorianus, Rhodobacter capsulatus, Rhodospirillum rubrum, Rhodospirillum rubrum S1, Spinacia oleracea, Cereibacter sphaeroides, Cereibacter sphaeroides GA, Euglena gracilis, Tetradesmus obliquus, Saccharomyces cerevisiae FL100, Rhodobacter capsulatus SB1003, Thermus thermophilus, Saccharomyces cerevisiae DL1, Rhodopseudomonas palustris, Rhodopseudomonas palustris Morita, Alkalihalobacillus alcalophilus, Bradyrhizobium japonicum, Chlorobium limicola, Chloroflexus aurantiacus, Heliobacterium chlorum, Leishmania tarentolae, Pseudomonas cichorii, Pseudomonas stutzeri, Rhodovulum sulfidophilum, Trypanosoma brucei, Saccharomyces cerevisiae D 273-10B, Rhodobacter capsulatus pMTO-404/MTRKB1, Paramecium aurelia, Neurospora crassa SL 74OR23-1A FGSC No. 987, Allochromatium vinosum, Blastochloris viridis, Neisseria meningitidis, Mus musculus, Rattus norvegicus, Saccharomyces cerevisiae KM91, Gallus gallus, Roseobacter denitrificans, Sus scrofa, Mammalia, Magnetospirillum molischianum, Polytomella sp. Pringsheim 198.80, Homo sapiens, Rhodobacter capsulatus MT-RBC1, Shewanella oneidensis, Trichophyton mentagrophytes, Plasmodium berghei, Plasmodium berghei ANKA, Rhodothermus marinus, Rhodothermus marinus PRQ62b [Hauska 1983, Wikström 1981, Hatefi 1979, Katan 1976, Rieske 1976, Marres 1977, Nelson 1977, Hatefi 1978, Nelson 1978, Palmer 1978, Siedow 1978, Weiss 1978, von Jagow 1978, Ragman 1979, Engel.W.D.; Schaegger 1980, Wakabayashi 1980, De Vries 1980, Yu 1982a, Anderson 1982, Diggens 1982, Gabellini 1982, Wakabayashi 1982, Van Loon 1982, Engel 1983, Hovmöller 1983]
- further papers [Schaegger 1983, Van Loon 1983a, Van Loon 1983b, Froud 1984a, Froud 1984b, Glaser 1984, Robertson 1984, Speck 1984, Yu 1984, Borchart 1985, Gwak 1985, Wakabayashi 1985, Yu 1985, Borchart 1986, Linke 1986, Moser 1986, Nalecz 1986, Schaegger 1986, Shimomura 1986, Tzagoloff 1986, Valpuesta 1986, Weiss 1986, Yang 1986, Beckmann 1987, Davidson 1987]
- further papers [Degli Esposti 1987, Meinhardt 1987, Oudshoorn 1987, Schaegger 1987, Weiss 1987, Brasseur 1988, Gonzales-Halphen 1988, Takamiya 1988, Di Rago 1988, Degli Esposti 1989, Kriauciunas 1989, Wu 1989, Andrews 1990, Schmitt 1990, Trumpower 1990, Usui 1990, Weiss 1990, Cavazzoni 1993, Robertson 1993, Yu 1993, Bruel 1995, Schaegger 1995, Schulte 1995, Bouzidi 1996, Brandt 1997]
- further papers [Matsuno-Yagi 1997, Orii 1997, Murakami 1998, Saribas 1998, Snyder 1998, Hong 1999, Matsuno-Yagi 2001, Ouchane 2002, Pember 2005, Ritter 2003, Gao 2003, Trumpower 2002, Hunte 2002, Crofts 2004, Spitkovsky 2004, Gutierrez-Cirlos 2002, Palsdottir 2003, Covian 2004, Gutierrez-Cirlos 2004, Sun 2003, Schilling 2006, Cape 2005a, Kessl 2005, Cape 2005b, Forquer 2006]
- further papers [Rotsaert 2008a, Rotsaert 2008b, Giachini 2007, Huynh 2007, Gille 2007, Lee 2008, Mulkidjanian 2007, Xu 2008, Schwarze 2000, Audi 2008, Covian 2009, Braun 2009, Zhou 2012, Xia 2013, Wang 2011, Bazil 2013, Yin 2010, Woronowicz 2011, Atteia 2003, Liu 2016, Francia 2016, Yi 2017, Altamura 2017, Fu 2014, Ohsumi 2014]
- further papers [Jung 2014, Gao 2016, Siregar 2015, Long 2017, Refojo 2017]
- ATCC 13543; Paracoccus denitrificans [Dadak 2008]
- ATCC No. 33942; Roseobacter denitrificans [Candela 2001]
- Jerusalem artichoke; Helianthus tuberosus [Eposti 1985]
- Red Star cake yeast; Saccharomyces cerevisiae [Covian 2006]
- Tn5 mutant CFN4205; Rhizobium phaseoli [Trumpower 1990]
- and strains BH6, CH6; Cereibacter sphaeroides, Cereibacter sphaeroides BC17 [Guergova-Kuras 1999]
- bakers'yeast; Saccharomyces cerevisiae [Hauska 1983, Palmer 1978, Siedow 1978, Schmitt 1990, Weiss 1990]
- bakers'yeast; commercial baker's yeast Red Star, strain D273-10B/A1; Saccharomyces cerevisiae [Tzagoloff 1986]
- blue-green mutant; Cereibacter sphaeroides R-26 [Yu 1982b, Yu 1983, Yu 1984, Moser 1986]
- chicken; Gallus sp. [Degli Esposti 1987, Saribas 1998, Matsuno-Yagi 2001]
- derived from Saccharomyces cerevisiae KL14-4A; Saccharomyces pastorianus, Saccharomyces pastorianus NCYC74 [Van Loon 1982, Van Loon 1983a, Van Loon 1983b]
- enzyme is part of the cytochrome bc1 complex; Bos taurus [Zhang 2002]
- formerly Chromatium vinosum; Allochromatium vinosum [Trumpower 1990]

References:
[Hauska 1983] Hauska, G.; Hurt, E.; Gabellini, N.; Lockau, W. Comparative aspects of quinol-cytochrome c/plastocyanin oxidoreductases (1983), Biochim. Biophys. Acta, 726, 97-133.
[Wikström 1981] Wikström, M.; Krab, K.; Saraste, M. Proton-translocating cytochrome complexes (1981), Annu. Rev. Biochem., 50, 623-655.
[Hatefi 1979] Hatefi, Y.; Galante, Y.M.; Stiggall, D.L.; Ragan, C.I. Proteins, polypeptides, prosthetic groups, and enzymic properties of complexes I, II, III, IV, and V of the mitochondrial oxidative phosphorylation system (1979), Methods Enzymol., 56, 577-602.
[Katan 1976] Katan, M.B.; Pool, L.; Groot, G.S.P. The cytochrome bc1 complex of yeast mitochondria. Isolation and partial characterization of the cytochrome bc1 complex and cytochrome b (1976), Eur. J. Biochem., 65, 95-105.
[Rieske 1976] Rieske, J.S. Composition, structure, and function of complex III of the respiratory chain (1976), Biochim. Biophys. Acta, 456, 195-247.
[Marres 1977] Marres, C.A.M.; Slater, E.C. Polypeptide composition of purified QH2: cytochrome c oxidoreductase from beef-heart mitochondria (1977), Biochim. Biophys. Acta, 462, 531-548.
[Nelson 1977] Nelson, B.D.; Mendel-Hartvig, I. Immunological studies on beef-heart ubiquinol-cytochrome c reductase (complex III) (1977), Eur. J. Biochem., 80, 267-274.
[Hatefi 1978] Hatefi, Y. Preparation and properties of dihydroubiquinone: cytochrome c oxidoreductase (complex III) (1978), Methods Enzymol., 53, 35-40.
[Nelson 1978] Nelson, B.D.; Gellerfors, P. Characterization and resolution of complex III from beef heart mitochondria (1978), Methods Enzymol., 53, 80-91.
[Palmer 1978] Palmer, G. Complex III from bakers yeast (1978), Methods Enzymol., 53, 113-121.
[Siedow 1978] Siedow, J.N.; Power, S.; de la Rosa, F.F.; Palmer, G. The preparation and characterization of highly purified, enzymically active complex III from bakers yeast (1978), J. Biol. Chem., 253, 2392-2399.
[Weiss 1978] Weiss, H.; Juchs, B.; Ziganke, B. Complex III from mitochondria on Neurospora crassa: purification, characterization, and resolution (1978), Methods Enzymol., 53, 98-112.
[von Jagow 1978] von Jagow, G.; Schaegger, H.; Engel, W.D.; Riccio, P.; Kolb, H.J.; Klingenberg, M. Complex III from beef heart: isolation by hydroxyapatite chromatography in Triton X-100 and characterization (1978), Methods Enzymol., 53, 92-98.
[Ragman 1979] Ragman, I. Reconstitution of energy conservation (1979), Methods Enzymol., 78, 715-736.
[Engel.W.D.; Schaegger 1980] Engel.W.D.; Schaegger, H.; von Jagow, G. Ubiquinol-cytochrome c reductase (EC 1.10.2.2). Isolation in triton X-100 by hydroxyapatite and gel chromatography. Structural and functional properties (1980), Biochim. Biophys. Acta, 592, 211-222.
[Wakabayashi 1980] Wakabayashi, S.; Matsubara, H.; Kim, C.H.; Kawai, K.; King, T.E. The complete amino acid sequence of bovine heart cytochrome C1 (1980), Biochem. Biophys. Res. Commun., 97, 1548-1554.
[De Vries 1980] De Vries, S.; Berden, J.A.; Slater, E.C. Properties of a semiquinone anion located in the QH2:cytochrome c oxidoreductase segment of the mitochondrial respiratory chain (1980), FEBS Lett., 122, 143-148.
[Yu 1982a] Yu, L.; Yu, C.A Quantitative resolution of succinate cytochrome c reductase into succinate-ubiquinone and ubiquinol-cytochrome c reductases (1982), J. Biol. Chem., 257, 2016-2021.
[Anderson 1982] Anderson, S.; de Brujin, M.H.L.; Coulson, A.R.; Eperon, I.C.; Sanger, F.; Young, I.G. Complete sequence of bovine mitochondrial DNA. Conserved features of the mammalian mitochondrial genome (1982), J. Mol. Biol., 156, 683-717.
[Diggens 1982] Diggens, R.J.; Ragan, C.I. Properties of ubiquinol oxidase reconstituted from ubiquinol-cytochrome c reductase, cytochrome c and cytochrome c oxidase (1982), Biochem. J., 202, 527-534.
[Gabellini 1982] Gabellini, N.; Bowyer, J.R.; Hurt, E.; Melandri, B.A.; Hauska, G. A cytochrome b/c1 complex with ubiquinol--cytochrome c2 oxidoreductase activity from Rhodopseudomonas sphaeroides GA (1982), Eur. J. Biochem., 126, 105-110.
[Wakabayashi 1982] Wakabayashi, S.; Takeda, H.; Matsubara, H.; Kim.C.H.; King, T.E. Identity of the heme-not-containing protein in bovine heart cytochrome c1 preparation with the protein mediating c1-c complex formation--a protein with high glutamic acid content (1982), J. Biochem., 91, 2077-2085.
[Yu 1982b] Yu, L.; Yu, C.A. Isolation and properties of the cytochrome B-C1 complex from Rhodopseudomonas sphaeroides (1982), Biochem. Biophys. Res. Commun., 108, 1285-1292.
[Van Loon 1982] Van Loon, A.P.G.M.; de Groot, R.; van Eyk, E.; van der Horst, G.T.J.; Grivell, L.A. Isolation and characterization of nuclear genes coding for subunits of the yeast ubiquinol-cytochrome c reductase complex (1982), Gene, 20, 323-337.
[Engel 1983] Engel, W.D.; Schaegger, H.; von Jagow, G. Isolation of complex III from various mitochondria. Comparison of the structural and functional properties of the preparations from beef heart, calf liver and Neurospora crassa (1983), Hoppe-Seyler's Z. Physiol. Chem., 364, 1753-1763.
[Hovmöller 1983] Hovmöller, S.; Slaughter, M.; Berriman, J.; Karlson, B.; Weiss, H.; Leonard, K. Structural studies of cytochrome reductase. Improved membrane crystals of the enzyme complex and crystallization of a subcomplex (1983), J. Mol. Biol., 165, 401-406.
[Schaegger 1983] Schaegger, H.; von Jagow, G.; Borchart, U.; Machleidt, G. Amino-acid sequence of the smallest protein of the cytochrome c1 subcomplex from beef heart mitochondria (1983), Hoppe-Seyler's Z. Physiol. Chem., 364, 307-311.
[Yu 1983] Yu, L.; Yu, C.A. The existence of an antimycin A insensitive ubiquinol-cytochrome c reductase activity in the photosynthetic apparatus (1983), Biochem. Biophys. Res. Commun., 112, 450-457.
[Van Loon 1983a] Van Loon, A.P.G.M.; Kreike, J.; de Ronde, A.; van der Horst, G.T.; Gasser, S.M.; Grivell, L.A. Biosynthesis of the ubiquinol-cytochrome c reductase complex in yeast. Characterization of precursor forms of the 44-kDa, 40-kDa and 17-kDa subunits and identification of individual messenger RNAs for these and other imported subunits of the complex (1983), Eur. J. Biochem., 135, 457-463.
[Van Loon 1983b] Van Loon, A.P.G.M.; Maarse, A.C.; Riezman, H.; Grivell, L.A. Isolation, characterization and regulation of expression of the nuclear genes for the core II and Rieske iron-sulphur proteins of the yeast ubiquinol-cytochrome c reductase (1983), Gene, 26, 261-272.
[Froud 1984a] Froud, R.J.; Ragan, C.I. Cytochrome c mediates electron transfer between ubiquinol-cytochrome c reductase and cytochrome c oxidase by free diffusion along the surface of the membrane (1984), Biochem. J., 217, 561-571.
[Froud 1984b] Froud, R.J.; Ragan, C.I. Cytochrome c-mediated electron transfer between ubiquinol-cytochrome c reductase and cytochrome c oxidase (1984), Biochem. J., 217, 551-560.
[Glaser 1984] Glaser, E.G.; Meinhardt, S.W.; Crofts, A.R. Reduction of cytochrome b-561 through the antimycin-sensitive site of the ubiquinol-cytochrome c2 oxidoreductase complex of Rhodopseudomonas sphaeroides (1984), FEBS Lett., 178, 336-342.
[Robertson 1984] Robertson, D.E.; Prince, R.C.; Bowyer, J.R.; Matsuura, K.; Dutton, P.L.; Ohnishi, T. Thermodynamic properties of the semiquinone and its binding site in the ubiquinol-cytochrome c(c2) oxidoreductase of respiratory and photosynthetic systems (1984), J. Biol. Chem., 259, 1758-1763.
[Speck 1984] Speck, S.H.; Margoliash, E. Characterization of the interaction of cytochrome c and mitochondrial ubiquinol-cytochrome c reductase (1984), J. Biol. Chem., 259, 1064-1072.
[Yu 1984] Yu, L.; Mei, Q.C.; Yu, C.A. Characterization of purified cytochrome b-c1 complex from Rhodopseudomonas sphaeroides R-26 (1984), J. Biol. Chem., 259, 5752-5760.
[Borchart 1985] Borchart, U.; Machleidt, W.; Schaegger, H.; Link, T.A.; von Jagow, G. Isolation and amino acid sequence of the 8 kDa DCCD-binding protein of beef heart ubiquinol:cytochrome c reductase (1985), FEBS Lett., 191, 125-130.
[Eposti 1985] Eposti, M.D.; Flamini, E.; Zannoni, D. Functional characterization and partial purification of the ubiquinol-cytochrome c oxidoreductase from higher plant mitochondria (Helianthus tuberosus) (1985), Plant Physiol., 77, 758-764.
[Gwak 1985] Gwak, S.H.; Yu, L.; Yu, C.A. Studies of protein-phospholipid interaction in isolated mitochondrial ubiquinone-cytochrome c reductase (1985), Biochim. Biophys. Acta, 809, 187-198.
[Wakabayashi 1985] Wakabayashi, S.; Takao, T.; Shimonishi, Y.; Kuramitsu, S.; Matsubara, H.; Wang, T.Y.; Zhang, Z.P.; King, T.E. Complete amino acid sequence of the ubiquinone binding protein (QP-C), a protein similar to the 14,000-dalton subunit of the yeast ubiquinol-cytochrome c reductase complex (1985), J. Biol. Chem., 260, 337-343.
[Yu 1985] Yu, L.; Yang, F.D.; Yu, L.A. Interaction and identification of ubiquinone-binding proteins in ubiquinol-cytochrome c reductase by azido-ubiquinone derivatives (1985), J. Biol. Chem., 260, 963-973.
[Borchart 1986] Borchart, U.; Machleidt, W.; Schaegger, H.; Link, T.A.; von Jagow, G. Isolation and amino acid sequence of the 9.5 kDa protein of beef heart ubiquinol:cytochrome c reductase (1986), FEBS Lett., 200, 81-86.
[Linke 1986] Linke, P.; Weiss, H. Reconstitution of ubiquinol-cytochrome-c reductase from Neurospora mitochondria with regard to subunits I and II (1986), Methods Enzymol., 126, 201-210.
[Moser 1986] Moser, C.C.; Giangiacomo, K.M.; Matsuura, K.; de Vries, S.; Dutton, P.L. Construction of the photosynthetic reaction center-mitochondrial ubiquinol-cytochrome-c oxidoreductase hybrid system (1986), Methods Enzymol., 126, 293-305.
[Nalecz 1986] Nalecz, M.J.; Casey, R.P.; Azzi, A. Use of N,N-dicyclohexylcarbodiimide to study membrane-bound enzymes (1986), Methods Enzymol., 125, 86-108.
[Schaegger 1986] Schaegger, H.; Link, T.A.; Engel, W.D.; von Jagow, G. Isolation of the eleven protein subunits of the bc1 complex from beef heart (1986), Methods Enzymol., 126, 224-237.
[Shimomura 1986] Shimomura, Y.; Nishikimi, M.; Ozawa, T. Purification of the iron-sulfur protein, ubiquinone-binding protein, and cytochrome c1 from a single source of mitochondrial complex III (1986), Anal. Biochem., 153, 126-131.
[Tzagoloff 1986] Tzagoloff, A.; Wu, M.; Crivellone, M. Assembly of the mitochondrial membrane system. Characterization of COR1, the structural gene for the 44-kilodalton core protein of yeast coenzyme QH2-cytochrome c reductase (1986), J. Biol. Chem., 261, 17163-17169.
[Valpuesta 1986] Valpuesta, J.M.; Arrondo, J.L.R.; Barbero, M.C.; Pons, M.; Goni, F.M. Membrane-surfactant interactions. The role of surfactant in mitochondrial complex III-phospholipid-triton X-100 mixed micelles (1986), J. Biol. Chem., 261, 6578-6584.
[Weiss 1986] Weiss, H.; Hovmoeller, S.; Leonard, K. Preparation of membrane crystals of ubiquinol-cytochrome-c reductase from Neurospora mitochondria and structure analysis by electron microscopy (1986), Methods Enzymol., 126, 191-201.
[Yang 1986] Yang, X.; Trumpower, B.L. Purification of a three-subunit ubiquinol-cytochrome c oxidoreductase complex from Paracoccus denitrificans [published erratum appears in J Biol Chem 1986 Nov 25;261(33):15813] (1986), J. Biol. Chem., 261, 12282-12289.
[Beckmann 1987] Beckmann, J.D.; Ljungdahl, P.O.; Lopez, J.L.; Trumpower, B.L. Isolation and characterization of the nuclear gene encoding the Rieske iron-sulfur protein (RIP1) from Saccharomyces cerevisiae (1987), J. Biol. Chem., 262, 8901-8909.
[Davidson 1987] Davidson, E.; Daldal, F. Primary structure of the bc1 complex of Rhodopseudomonas capsulata. Nucleotide sequence of the pet operon encoding the Rieske cytochrome b, and cytochrome c1 apoprotein (1987), J. Mol. Biol., 195, 13-24.
[Degli Esposti 1987] Degli Esposti, M.; Ballester, F.; Solaini, G.; Lenaz, G. The circular-dichroic properties of the 'Rieske'iron-sulphur protein in the mitochondrial ubiquinol:cytochrome c reductase (1987), Biochem. J., 241, 285-290.
[Meinhardt 1987] Meinhardt, S.W.; Yang, X.; Trumpower, B.L.; Ohnishi, T. Identification of a stable ubisemiquinone and characterization of the effects of ubiquinone oxidation-reduction status on the Rieske iron-sulfur protein in the three-subunit ubiquinol-cytochrome c oxidoreductase complex of Paracoccus denitrificans (1987), J. Biol. Chem., 262, 8702-8706.
[Oudshoorn 1987] Oudshoorn, P.; van Steeg, H.; Swinkels, B.W.; Shoppink, P.; Grivell, L.A. Subunit II of yeast QH2:cytochrome-c oxidoreductase. Nucleotide sequence of the gene and features of the protein (1987), Eur. J. Biochem., 163, 97-103.
[Schaegger 1987] Schaegger, H.; Borchart, U.; Link, T.A.; von Jagow, G. Isolation and amino acid sequence of the Rieske iron sulfur protein of beef heart ubiquinol:cytochrome c reductase (1987), FEBS Lett., 219, 161-168.
[Weiss 1987] Weiss, H.; Linke, P.; Haiker, H.; Leonard, K. Structure and function of the mitochondrial ubiquinol: cytochrome c reductase and NADH: ubiquinone reductase (1987), Biochem. Soc. Trans., 15, 100-103.
[Brasseur 1988] Brasseur, R. Calculation of the three-dimensional structure of Saccharomyces cerevisiae cytochrome b inserted in a lipid matrix (1988), J. Biol. Chem., 263, 12571-12575.
[Gonzales-Halphen 1988] Gonzales-Halphen, D.; Lindorfer, A.; Capaldi, M.A. Subunit arrangement in beef heart complex III (1988), Biochemistry, 27, 7021-7031.
[Takamiya 1988] Takamiya, K.I. Enzymatic properties of ubiquinol:cytochrome c2 oxidoreductase in situ in Rhodopseudomonas palustris membranes (1988), J. Biochem., 103, 755-758.
[Di Rago 1988] Di Rago, J.P.; Colson, A.M. Molecular basis for resistance to antimycin and diuron, Q-cycle inhibitors acting at the Qi site in the mitochondrial ubiquinol-cytochrome c reductase in Saccharomyces cerevisiae (1988), J. Biol. Chem., 263, 12564-12570.
[Degli Esposti 1989] Degli Esposti, M.; Palmer, G.; Lenaz, G. Circular dichroic spectroscopy of membrane haemoproteins. The molecular determinants of the dichroic properties of the b cytochromes in various ubiquinol:cytochrome c reductases (1989), Eur. J. Biochem., 182, 27-36.
[Kriauciunas 1989] Kriauciunas, A.; Yu, L.; Yu, C.A.; Wynn, R.M.; Knaff, D.B. The Rhodospirillum rubrum cytochrome bc1 complex: peptide composition, prosthetic group content and quinone binding (1989), Biochim. Biophys. Acta, 976, 70-76.
[Wu 1989] Wu, M.; Tzagoloff, A. Identification and characterization of a new gene (CBP3)required for the expression of yeast conezyme QH2-cytochrome c reductase (1989), J. Biol. Chem., 254, 11122-11130.
[Andrews 1990] Andrews, K.M.; Crofts, A.R.; Gennis, R.B. Large-scale purification and characterization of a highly active four-subunit cytochrome bc1 complex from Rhodobacter sphaeroides (1990), Biochemistry, 29, 2645-2651.
[Schmitt 1990] Schmitt, M.E.; Phillips, J.D.; Trumpower, B.L. Genetic controls of mitochondrial development and function. Genetic analysis of subunits 6 and 9 of yeast ubiquinol-cytochrome c oxidoreductase complex (1990), Biochim. Biophys. Acta, 1018, 119-123.
[Trumpower 1990] Trumpower, B.L. Cytochrome bc1 complexes of microorganisms (1990), Microbiol. Rev., 54, 101-129.
[Usui 1990] Usui, S.; Yu, L.; Yu, C.A. The small molecular mass ubiquinone-binding protein (QPc-9.5 kDa) in mitochondrial ubiquinol-cytochrome c reductase: isolation, ubiquinone-binding domain, and immunoinhibition (1990), Biochemistry, 29, 4618-4626.
[Weiss 1990] Weiss, H.; Leonard, K.; Neupert, W. Puzzling subunits of mitochondrial cytochrome reductase (1990), Trends Biochem. Sci., 15, 178-180.
[Cavazzoni 1993] Cavazzoni, M.; Svobodova, J.; De Santis, A.; Fato, R.; Lenaz, G. Steady-state kinetics of ubiquinol-cytochrome c reductase in Saccharomyces cerevisiae mitochondria: effects of fluidity changes obtained by different growth temperatures (1993), Arch. Biochem. Biophys., 303, 246-254.
[Robertson 1993] Robertson, D.E.; Ding, H.; Chelminski, P.R.; Slaughter, C.; Hsu, J.; Moomaw, C.; Tokito, M.; Dutton, P.L.; Daldal, F. Hydroubiquinone-cytochrome c2 oxidoreductase from Rhodobacter capsulatus: Definition of a minimal, functional isolated preparation (1993), Biochemistry, 32, 1310-1317.
[Yu 1993] Yu, C.A.; Yu, L. Mitochondrial ubiquinol-cytochrome c reductase complex: Crystallization and protein:ubiquinone interaction (1993), J. Bioenerg. Biomembr., 25, 259-273.
[Bruel 1995] Bruel, C.; di Rago, J.P.; Slonimski, P.P.; Lemesle-Meunier, D. Role of the evolutionarily conserved cytochrome b tryptophan 142 in the ubiquinol oxidation catalyzed by the bc1 complex in the yeast Saccharomyces cerevisiae (1995), J. Biol. Chem., 270, 22321-22328.
[Schaegger 1995] Schaegger, H.; Brandt, U.; Gencic, S.; von Jagow, G. Ubiquinol-cytochrome-c reductase from human and bovine mitochondria (1995), Methods Enzymol., 260, 82-96.
[Schulte 1995] Schulte, U.; Weiss, H. Ubiquinol-cytochrome-c oxidoreductase of Neurospora crassa (1995), Methods Enzymol., 260, 63-70.
[Bouzidi 1996] Bouzidi, M.F.; Carrier, H.; Godinot, C. Antimycin resistance and ubiquinol cytochrome c reductase instability associated with a human cytochrome b mutation (1996), Biochim. Biophys. Acta, 1317, 199-209.
[Brandt 1997] Brandt, U.; Okun, J.G. Role of deprotonation events in ubihydroquinone:cytochrome c oxidoreductase from bovine heart and yeast mitochondria (1997), Biochemistry, 36, 11234-11240.
[Matsuno-Yagi 1997] Matsuno-Yagi, A.; Hatefi, Y. Ubiquinol:cytochrome c oxidoreductase. The redox reactions of the bis-heme cytochrome b in unenergized and energized submitochondrial particles (1997), J. Biol. Chem., 272, 16928-16933.
[Orii 1997] Orii, Y.; Miki, T. Oxidation process of bovine heart ubiquinol-cytochrome c reductase as studied by stopped-flow rapid-scan spectrophotometry and simulations based on the mechanistic Q cycle model (1997), J. Biol. Chem., 272, 17594-17604.
[Murakami 1998] Murakami, S.; Shinzawa-Itoh, K.; Yoshikawa, S. Crystals of bovine heart ubiquinol-cytochrome c reductase diffracting X-rays up to 2.8 A resolution at 276 K (1998), Acta Crystallogr. Sect. D, 54, 146-147.
[Saribas 1998] Saribas, A.S.; Valkova-Valchanova, M.; Tokito, M.K.; Zhang, Z.; Berry, E.A.; Daldal, F. Interactions between the Cytochrome b, Cytochrome c1, and Fe-S protein subunits at the ubihydroquinone oxidation site of the bc1 complex of Rhodobacter capsulatus (1998), Biochemistry, 37, 8105-8114.
[Snyder 1998] Snyder, C.; Trumpower, B.L. Mechanism of ubiquinol oxidation by the cytochrome bc1 complex: pre-steady-state kinetics of cytochrome bc1 complexes containing site-directed mutants of the Rieske iron-sulfur protein (1998), Biochim. Biophys. Acta, 1365, 125-134.
[Guergova-Kuras 1999] Guergova-Kuras, M.; Salcedo-Hernandez, R.; Bechmann, G.; Kuras, R.; Gennis, R.B.; Crofts, A.R. Expression and one-step purification of a fully active polyhistidine-tagged cytochrome bc1 complex from Rhodobacter sphaeroides (1999), Protein Expr. Purif., 15, 370-380.
[Hong 1999] Hong, S.; Ugulava, N.; Guergova-Kuras, M.; Crofts, A.R. The energy landscape for ubihydroquinone oxidation at the Q0 site of the bc1 complex in Rhodobacter sphaeroides (1999), J. Biol. Chem., 274, 33931-33944.
[Matsuno-Yagi 2001] Matsuno-Yagi, A.; Hatefi, Y. Ubiquinol:cytochrome c oxidoreductase (complex III). Effect of inhibitors on cytochrome b reduction in submitochondrial particles and the role of ubiquinone in complex III (2001), J. Biol. Chem., 276, 19006-19011.
[Ouchane 2002] Ouchane, S.; Agalidis, I.; Astier, C. Natural resistance to inhibitors of the ubiquinol cytochrome c oxidoreductase of Rubrivivax gelatinosus: sequence and functional analysis of the cytochrome bc1 complex (2002), J. Bacteriol., 184, 3815-3822.
[Pember 2005] Pember, S.O.; Fleck, L.C.; Moberg, W.K.; Walker, M.P. Mechanistic differences in inhibition of ubiquinol cytochrome c reductase by the proximal Qo-site inhibitors famoxadone and methoxyacrylate stilbene (2005), Arch. Biochem. Biophys., 435, 280-290.
[Ritter 2003] Ritter, M.; Anderka, O.; Ludwig, B.; Mantele, W.; Hellwig, P. Electrochemical and FTIR spectroscopic characterization of the cytochrome bc1 complex from Paracoccus denitrificans: evidence for protonation reactions coupled to quinone binding (2003), Biochemistry, 42, 12391-12399.
[Gao 2003] Gao, X.; Wen, X.; Esser, L.; Quinn, B.; Yu, L.; Yu, C.A.; Xia, D. Structural basis for the quinone reduction in the bc1 complex: a comparative analysis of crystal structures of mitochondrial cytochrome bc1 with bound substrate and inhibitors at the Qi site (2003), Biochemistry, 42, 9067-9080.
[Trumpower 2002] Trumpower, B.L. A concerted, alternating sites mechanism of ubiquinol oxidation by the dimeric cytochrome bc1 complex (2002), Biochim. Biophys. Acta, 1555, 166-173.
[Hunte 2002] Hunte, C.; Solmaz, S.; Lange, C. Electron transfer between yeast cytochrome bc1 complex and cytochrome c: a structural analysis (2002), Biochim. Biophys. Acta, 1555, 21-28.
[Zhang 2002] Zhang, L.; Li, Z.; Quinn, B.; Yu, L.; Yu, C.A. Nonoxidizable ubiquinol derivatives that are suitable for the study of the ubiquinol oxidation site in the cytochrome bc1 complex (2002), Biochim. Biophys. Acta, 1556, 226-232.
[Crofts 2004] Crofts, A.R. Proton-coupled electron transfer at the Qo-site of the bc1 complex controls the rate of ubihydroquinone oxidation (2004), Biochim. Biophys. Acta, 1655, 77-92.
[Spitkovsky 2004] Spitkovsky, D.; Sasse, P.; Kolossov, E.; Bottinger, C.; Fleischmann, B.K.; Hescheler, J.; Wiesner, R.J. Activity of complex III of the mitochondrial electron transport chain is essential for early heart muscle cell differentiation (2004), FASEB J., 18, 1300-1302.
[Gutierrez-Cirlos 2002] Gutierrez-Cirlos, E.B.; Trumpower, B.L. Inhibitory analogs of ubiquinol act anti-cooperatively on the yeast cytochrome bc1 complex. Evidence for an alternating, half-of-the-sites mechanism of ubiquinol oxidation (2002), J. Biol. Chem., 277, 1195-1202.
[Palsdottir 2003] Palsdottir, H.; Lojero, C.G.; Trumpower, B.L.; Hunte, C. Structure of the yeast cytochrome bc1 complex with a hydroxyquinone anion Qo site inhibitor bound (2003), J. Biol. Chem., 278, 31303-31311.
[Covian 2004] Covian, R.; Gutierrez-Cirlos, E.B.; Trumpower, B.L. Anti-cooperative oxidation of ubiquinol by the yeast cytochrome bc1 complex (2004), J. Biol. Chem., 279, 15040-15049.
[Gutierrez-Cirlos 2004] Gutierrez-Cirlos, E.B.; Merbitz-Zahradnik, T.; Trumpower, B.L. Inhibition of the yeast cytochrome bc1 complex by ilicicolin H, a novel inhibitor that acts at the Qn site of the bc1 complex (2004), J. Biol. Chem., 279, 8708-8714.
[Sun 2003] Sun, G.; Kinter, M.T.; Anderson, V.E. Mass spectrometric characterization of mitochondrial electron transport complexes: subunits of the rat heart ubiquinol-cytochrome c reductase (2003), J. Mass Spectrom., 38, 531-539.
[Schilling 2006] Schilling, B.; Murray, J.; Yoo, C.B.; Row, R.H.; Cusack, M.P.; Capaldi, R.A.; Gibson, B.W. Proteomic analysis of succinate dehydrogenase and ubiquinol-cytochrome c reductase (complex II and III) isolated by immunoprecipitation from bovine and mouse heart mitochondria (2006), Biochim. Biophys. Acta, 1762, 213-222.
[Cape 2005a] Cape, J.L.; Bowman, M.K.; Kramer, D.M. Reaction intermediates of quinol oxidation in a photoactivatable system that mimics electron transfer in the cytochrome bc1 complex (2005), J. Am. Chem. Soc., 127, 4208-4215.
[Kessl 2005] Kessl, J.J.; Ha, K.H.; Merritt, A.K.; Lange, B.B.; Hill, P.; Meunier, B.; Meshnick, S.R.; Trumpower, B.L. Cytochrome b mutations that modify the ubiquinol-binding pocket of the cytochrome bc1 complex and confer anti-malarial drug resistance in Saccharomyces cerevisiae (2005), J. Biol. Chem., 280, 17142-17148.
[Cape 2005b] Cape, J.L.; Strahan, J.R.; Lenaeus, M.J.; Yuknis, B.A.; Le, T.T.; Shepherd, J.N.; Bowman, M.K.; Kramer, D.M. The respiratory substrate rhodoquinol induces Q-cycle bypass reactions in the yeast cytochrome bc1 complex: mechanistic and physiological implications (2005), J. Biol. Chem., 280, 34654-34660.
[Covian 2006] Covian, R.; Trumpower, B.L. Regulatory interactions between ubiquinol oxidation and ubiquinone reduction sites in the dimeric cytochrome bc1 complex (2006), J. Biol. Chem., 281, 30925-30932.
[Forquer 2006] Forquer, I.; Covian, R.; Bowman, M.K.; Trumpower, B.L.; Kramer, D.M. Similar transition states mediate the Q-cycle and superoxide production by the cytochrome bc1 complex (2006), J. Biol. Chem., 281, 38459-38465.
[Rotsaert 2008a] Rotsaert, F.A.; Ding, M.G.; Trumpower, B.L. Differential efficacy of inhibition of mitochondrial and bacterial cytochrome bc1 complexes by center N inhibitors antimycin, ilicicolin H and funiculosin (2008), Biochim. Biophys. Acta, 1777, 211-219.
[Rotsaert 2008b] Rotsaert, F.A.; Covian, R.; Trumpower, B.L. Mutations in cytochrome b that affect kinetics of the electron transfer reactions at center N in the yeast cytochrome bc1 complex (2008), Biochim. Biophys. Acta, 1777, 239-249.
[Giachini 2007] Giachini, L.; Francia, F.; Veronesi, G.; Lee, D.W.; Daldal, F.; Huang, L.S.; Berry, E.A.; Cocco, T.; Papa, S.; Boscherini, F.; Venturoli, G. X-Ray absorption studies of Zn2+ binding sites in bacterial, avian, and bovine cytochrome bc1 complexes (2007), Biophys. J., 93, 2934-2951.
[Huynh 2007] Huynh, H.; Servant, N.; Chalifour, L.E. Ubiquinol-cytochrome-c reductase 7.2 kDa protein of mitochondrial complex III is steroid-responsive and increases in cardiac hypertrophy and hypertension (2007), Can. J. Physiol. Pharmacol., 85, 986-996.
[Gille 2007] Gille, L.; Stamberg, W.; Jaeger, W.; Reznicek, G.; Netscher, T.; Rosenau, T. A new ubiquinone metabolite and its activity at the mitochondrial bc1 complex (2007), Chem. Res. Toxicol., 20, 591-599.
[Lee 2008] Lee, D.W.; Oztuerk, Y.; Osyczka, A.; Cooley, J.W.; Daldal, F. Cytochrome bc1-cy fusion complexes reveal the distance constraints for functional electron transfer between photosynthesis components (2008), J. Biol. Chem., 283, 13973-13982.
[Mulkidjanian 2007] Mulkidjanian, A.Y. Proton translocation by the cytochrome bc1 complexes of phototrophic bacteria: introducing the activated Q-cycle (2007), Photochem. Photobiol. Sci., 6, 19-34.
[Candela 2001] Candela, M.; Zaccherini, E.; Zannoni, D. Respiratory electron transport and light-induced energy transduction in membranes from the aerobic photosynthetic bacterium Roseobacter denitrificans (2001), Arch. Microbiol., 175, 168-177.
[Xu 2008] Xu, F.; Ackerley, C.; Maj, M.C.; Addis, J.B.; Levandovskiy, V.; Lee, J.; Mackay, N.; Cameron, J.M.; Robinson, B.H. Disruption of a mitochondrial RNA-binding protein gene results in decreased cytochrome b expression and a marked reduction in ubiquinol-cytochrome c reductase activity in mouse heart mitochondria (2008), Biochem. J., 416, 15-26.
[Dadak 2008] Dadak, V.; Holik, M. Electrostatic attraction between cytochrome bc1 and cytochrome c affects kinetics of cytochrome c reduction (2008), Biochemistry (Moscow), 73, 870-880.
[Schwarze 2000] Schwarze, C.; Carluccio, A.V.; Venturoli, G.; Labahn, A. Photo-induced cyclic electron transfer involving cytochrome bc1 complex and reaction center in the obligate aerobic phototroph Roseobacter denitrificans (2000), Eur. J. Biochem., 267, 422-433.
[Audi 2008] Audi, S.H.; Merker, M.P.; Krenz, G.S.; Ahuja, T.; Roerig, D.L.; Bongard, R.D. Coenzyme Q1 redox metabolism during passage through the rat pulmonary circulation and the effect of hyperoxia (2008), J. Appl. Physiol., 105, 1114-1126.
[Covian 2009] Covian, R.; Trumpower, B.L. The rate-limiting step in the cytochrome bc1 complex (Ubiquinol-Cytochrome c Oxidoreductase) is not changed by inhibition of cytochrome b-dependent deprotonation: implications for the mechanism of ubiquinol oxidation at center P of the bc1 complex (2009), J. Biol. Chem., 284, 14359-14367.
[Braun 2009] Braun, H.P.; Sunderhaus, S.; Boekema, E.J.; Kouril, R. Chapter 10 purification of the cytochrome C reductase/cytochrome C oxidase super complex of yeast mitochondria (2009), Methods Enzymol., 456, 183-190.
[Zhou 2012] Zhou, F.; Yin, Y.; Su, T.; Yu, L.; Yu, C.A. Oxygen dependent electron transfer in the cytochrome bc complex (2012), Biochim. Biophys. Acta, 1817, 2103-2109.
[Xia 2013] Xia, D.; Esser, L.; Tang, W.K.; Zhou, F.; Zhou, Y.; Yu, L.; Yu, C.A. Structural analysis of cytochrome bc1 complexes: implications to the mechanism of function (2013), Biochim. Biophys. Acta, 1827, 1278-1294.
[Wang 2011] Wang, F.; Li, H.; Wang, L.; Yang, W.C.; Wu, J.W.; Yang, G.F. Design, syntheses, and kinetic evaluation of 3-(phenylamino)oxazolidine-2,4-diones as potent cytochrome bc1 complex inhibitors (2011), Bioorg. Med. Chem., 19, 4608-4615.
[Bazil 2013] Bazil, J.N.; Vinnakota, K.C.; Wu, F.; Beard, D.A. Analysis of the kinetics and bistability of ubiquinol:cytochrome c oxidoreductase (2013), Biophys. J., 105, 343-355.
[Yin 2010] Yin, Y.; Yang, S.; Yu, L.; Yu, C.A. Reaction mechanism of superoxide generation during ubiquinol oxidation by the cytochrome bc1 complex (2010), J. Biol. Chem., 285, 17038-17045.
[Woronowicz 2011] Woronowicz, K.; Sha, D.; Frese, R.N.; Sturgis, J.N.; Nanda, V.; Niederman, R.A. The effects of protein crowding in bacterial photosynthetic membranes on the flow of quinone redox species between the photochemical reaction center and the ubiquinol-cytochrome c2 oxidoreductase (2011), Metallomics, 3, 765-774.
[Atteia 2003] Atteia, A.; van Lis, R.; Mendoza-Hernández, G.; Henze, K.; Martin, W.; Riveros-Rosas, H.; González-Halphen, D. Bifunctional aldehyde/alcohol dehydrogenase (ADHE) in chlorophyte algal mitochondria (2003), Plant Mol. Biol., 53(1-2), 175-188.
[Liu 2016] Liu, W.S.; Liu, Y.D.; Fu, Q.; Zhang, W.J.; Xu, L.; Chang, Y.; Xu, J.J. Prognostic significance of ubiquinol-cytochrome c reductase hinge protein expression in patients with clear cell renal cell carcinoma (2016), Am. J. Cancer Res., 6, 797-805 .
[Francia 2016] Francia, F.; Malferrari, M.; Lanciano, P.; Steimle, S.; Daldal, F.; Venturoli, G. The cytochrome b Zn binding amino acid residue histidine 291 is essential for ubihydroquinone oxidation at the Qo site of bacterial cytochrome bc1 (2016), Biochim. Biophys. Acta, 1857, 1796-1806 .
[Yi 2017] Yi, T.; Wu, X.; Long, Z.; Duan, G.; Wu, Z.; Li, H.; Chen, H.; Zhou, X. Overexpression of ubiquinol-cytochrome c reductase core protein 1 may protect H9c2 cardiac cells by binding with zinc (2017), BioMed Res. Int., 2017, 1314297 .
[Altamura 2017] Altamura, E.; Fiorentino, R.; Milano, F.; Trotta, M.; Palazzo, G.; Stano, P.; Mavelli, F. First moves towards photoautotrophic synthetic cells In vitro study of photosynthetic reaction centre and cytochrome bc1 complex interactions (2017), Biophys. Chem., 229, 46-56 .
[Fu 2014] Fu, H.; Jin, M.; Ju, L.; Mao, Y.; Gao, H. Evidence for function overlapping of CymA and the cytochrome bc1 complex in the Shewanella oneidensis nitrate and nitrite respiration (2014), Environ. Microbiol., 16, 3181-3195 .
[Ohsumi 2014] Ohsumi, K.; Watanabe, M.; Fujie, A. AS2077715 is a selective inhibitor of fungal mitochondrial cytochrome bc1 complex (2014), J. Antibiot., 67, 713-716 .
[Jung 2014] Jung, H.J.; Cho, M.; Kim, Y.; Han, G.; Kwon, H.J. Development of a novel class of mitochondrial ubiquinol-cytochrome c reductase binding protein (UQCRB) modulators as promising antiangiogenic leads (2014), J. Med. Chem., 57, 7990-7998 .
[Gao 2016] Gao, F.; Liu, Q.; Li, G.; Dong, F.; Qiu, M.; Lv, X.; Zhang, S.; Guo, Z. Identification of ubiquinol cytochrome c reductase hinge (UQCRH) as a potential diagnostic biomarker for lung adenocarcinoma (2016), Open Biology, 6, 150256 .
[Siregar 2015] Siregar, J.E.; Kurisu, G.; Kobayashi, T.; Matsuzaki, M.; Sakamoto, K.; Mi-ichi, F.; Watanabe, Y.; Hirai, M.; Matsuoka, H.; Syafruddin, D.; Marzuki, S.; Kita, K. Direct evidence for the atovaquone action on the Plasmodium cytochrome bc1 complex (2015), Parasitol. Int., 64, 295-300 .
[Long 2017] Long, Z.; Duan, G.; Li, H.; Yi, T.; Wu, X.; Chen, F.; Wu, Z.; Gao, Y. Ubiquinol-cytochrome c reductase core protein 1 may be involved in delayed cardioprotection from preconditioning induced by diazoxide (2017), PLoS ONE, 12, e0181903 .
[Refojo 2017] Refojo, P.N.; Calisto, F.; Ribeiro, M.A.; Teixeira, M.; Pereira, M.M. The monoheme cytochrome c subunit of Alternative Complex III is a direct electron donor to caa3 oxygen reductase in Rhodothermus marinus (2017), Biol. Chem., 398, 1037-1044 .